Reaction: 2-heptyl-3-hydroxy-4(1H)-quinolone (MNXM14242) [side 1] = 2-heptyl-3-hydroxy-4(1H)-quinolone (MNXM14242) [side 2]
Mass and charge balanced. Transport between compartments.
Compounds:
- 2-heptyl-3-hydroxy-4(1H)-quinolone (MNXM14242; chebi:29472), C16H21NO2, charge 0, SMILES CCCCCCCC1=C(O)C(=O)C2=C(C=CC=C2)N1

The same reaction in each source database:
- ModelSEED: 2-heptyl-3-hydroxy-4-quinolone [inside] = 2-heptyl-3-hydroxy-4-quinolone [outside]

Names: PQS release; PQSr

Source identifiers: ModelSEED rxn13924
MetaNetX MNXR137832
